Organism: Homo sapiens
Modification: acetylation

Substrates and sites (the sources may list a subunit or partner of the modifying enzyme):
TUBA1A: Lys40 [SIGNOR; PMID 29703898]
TUBA1B: Lys40 [SIGNOR; PMID 29703898]
TUBA1C: Lys40 [SIGNOR; PMID 29703898]
TUBA3C: Lys40 [SIGNOR; PMID 29703898]
TUBA3D: Lys40 [SIGNOR; PMID 29703898]
TUBA3E: Lys40 [SIGNOR; PMID 29703898]
TUBA4A: Lys40 [SIGNOR; PMID 29703898]

Enzyme: ATAT1
Protein name: Alpha-tubulin N-acetyltransferase 1